MIR516A2 (Homo sapiens): relations recorded in Comparative Toxicogenomics Database

MIR516A2 is affected by benzo[a]pyrene [PMID 27901495].